Left side:
- apigenin 4',7-dimethyl ether [apigenin 7,4'-dimethyl ether]: CHEBI:2769; formula C17H14O5, charge 0; SMILES COc1ccc(-c2cc(=O)c3c(O)cc(OC)cc3o2)cc1
- reduced [NADPH--hemoprotein reductase]: GENERIC:11964; reactive part FMNH2 (CHEBI:57618)
- O2 [dioxygen]: CHEBI:15379; formula O2, charge 0; SMILES O=O
Right side:
- ladanein: CHEBI:192702; formula C17H14O6, charge 0; SMILES COc1ccc(-c2cc(=O)c3c(O)c(O)c(OC)cc3o2)cc1
- oxidized [NADPH--hemoprotein reductase]: GENERIC:11965; reactive part FMN (CHEBI:58210)
- H2O [water]: CHEBI:15377; formula H2O, charge 0; SMILES O
- H(+) [hydron]: CHEBI:15378; formula H, charge 1; SMILES [H+]
Reaction SMILES (left to right): COC1=CC=C(C2=CC(=O)C3=C(C=C(OC)C=C3O)O2)C=C1.CC1=C(C)C=C2C(=C1)NC1=C(NC(=O)NC1=O)N2C[C@H](O)[C@H](O)[C@H](O)COP(=O)([O-])[O-].O=O>>COC1=CC=C(C2=CC(=O)C3=C(C=C(OC)C(O)=C3O)O2)C=C1.CC1=C(C)C=C2C(=C1)/N=C1/C(=O)[N-]C(=O)N=C1N2C[C@H](O)[C@H](O)[C@H](O)COP(=O)([O-])[O-].[H]O[H].[H+]
Status: approved, chemically balanced.

Enzymes curated in Swiss-Prot (2 proteins, 2 organisms):
- Mentha piperita (Peppermint) (Mentha aquatica x Mentha spicata): F6H, Flavonoid-6-hydroxylase (M1KVN4; physiological direction left-to-right; experimental; PMID:23184958)
- Ocimum basilicum (Sweet basil): F6H, Flavonoid-6-hydroxylase (M1KXD0; physiological direction left-to-right; experimental; PMID:23184958)

Literature: PMID:23184958

These participants make up RHEA:73435: apigenin 4',7-dimethyl ether + reduced [NADPH--hemoprotein reductase] + O2 = ladanein + oxidized [NADPH--hemoprotein reductase] + H2O + H(+)
Gene Ontology function: GO:0102534 apigenin-7,4'-dimethyl ether 6-hydroxylase activity
Cross-references: MetaCyc RXN-14751
